Reaction: trimetaphosphate hydrolase
KEGG reaction R02504

Equation
Trimetaphosphoric acid + H2O <=> Triphosphate

Compounds
- H2O (C00001, H2O)
- Triphosphate (C00536, H5P3O10)
- Trimetaphosphoric acid (C02466, H3P3O9)

Enzymes
- trimetaphosphatase (EC 3.6.1.2)

Cross-references
- RHEA: 11091
